A KEGG ortholog group

Reactions catalysed
Phthalate + Oxygen + NADH + H+ <=> cis-4,5-Dihydroxycyclohexa-1(6),2-diene-1,2-dicarboxylate + NAD+ (R03630)

Pathways
Polycyclic aromatic hydrocarbon degradation (map00624)
Metabolic pathways (map01100)
Microbial metabolism in diverse environments (map01120)
Degradation of aromatic compounds (map01220)

Modules
Phthalate degradation, phthalate => protocatechuate (M00623)

Functional classification
Enzymes > 1. Oxidoreductases > 1.14  Acting on paired donors, with incorporation or reduction of molecular oxygen > 1.14.12  With NADH or NADPH as one donor, and incorporation of two atoms of oxygen into the other donor > 1.14.12.7  this ortholog
Dioxygenases [br01602.html] > Dioxygenases in aromatic ring cleavage

Name of this ortholog: phthalate 4,5-dioxygenase
KEGG ortholog K18068
Symbol: pht3
EC: 1.14.12.7

Cross-references
GO: 0018620

References
Nomura Y et al. Genes in PHT plasmid encoding the initial degradation pathway of phthalate in Pseudomonas putida. J Ferment Bioeng 74:333-344 (1992) doi:10.1016/0922-338X(92)90028-S
